Ortholog: transmembrane protease serine 12
KEGG ortholog K27950
Symbol: TMPRSS12
EC: 3.4.21.-

## Functional classification
  KEGG Orthology (KO) > Brite Hierarchies > Protein families: signaling and cellular processes > Cilium and associated proteins
  Cilium and associated proteins > Motile cilia and associated proteins > Sperm associated proteins

## Genes in model organisms
  Homo sapiens (human): TMPRSS12
  Mus musculus (house mouse): Tmprss12
  Rattus norvegicus (rat): Tmprss12

## References
  Larasati T et al. Tmprss12 is required for sperm motility and uterotubal junction migration in micedagger. Biol Reprod 103:254-263 (2020) doi:10.1093/biolre/ioaa060
